tutl
Organism: Drosophila melanogaster
Protein name: Protein turtle

Receptors in cell-cell communication lists:
tutl (Protein turtle): listed by FlyPhoneDB2; other; high rank; annotation